Pathway figure: Eugenoplatin affects various cancer-related physiological pathways
Paper: Eugenoplatin (a phyto-chemo drug conjugate) targets cancer stem cells through inhibition of the β-catenin signaling in triple-negative breast cancer cells. Noura N. Alraouji, et al. J Transl Med. 2026;24(NA). PMC13104213, F3
Possible Homo sapiens genes, matched automatically to the figure's text: RHO, FL2, FL1, MYC, RABL6, BRD4, CTNNB1, NRF1, LARP1

Caption: Eugenoplatin affects various cancer-related physiological pathways. A, Comparison Analysis of Pathways illustrated by a heat map for several canonical pathways showing trends and clusters of pathway scores among datasets of differentially expressed proteins (DEPs) between pairs of control and eugenoplatin-treated cells (MDA-MB-231 (M), BT-20 (B), and SUM149PT (S)). Arrows indicate pathways of particular interest. A gradient of colors is used to represent the scaling range of expression values, with orange and blue indicate degree of up- and down representation, respectively, while dots represent absence. The image was generated in IPA comparison Analysis (Qiagen). B, Graphical Summary illustrating overview of the core analysis of major biological diversities, interdependence, and inferred relationships of the regulation of different cellular processes and related biological activities of the 742 dataset of differentially expressed proteins (DEPs) between pairs of control and eugenoplatin-treated SUM149PT cells. The color-coded molecules and processes in solid orange are predicted activity activation, and blue represents predicted inhibition. Orange and blue lines represent activation and inhibition of relationships between nodes, respectively. While solid and broken grey lines represent direct and indirect interaction, respectively, the faint broken lines represent inferred relationships in the connections. (The image was generated in IPA core Analysis (Qiagen))
